MNXR135110: aromatic aldehyde:NAD+ oxidoreductase

Reaction: NADH (MNXM10) + Aromatic acid (MNXM91133) = benzaldehyde (MNXM371) + NAD(+) (MNXM8) + H2O (WATER)
Not balanced or not checked.
Compounds:
- NADH (MNXM10; chebi:57945), C21H27N7O14P2, charge -2, SMILES NC(=O)C1=CN([C@@H]2O[C@H](COP(=O)([O-])OP(=O)([O-])OC[C@H]3O[C@@H](N4C=NC5=C4N=CN=C5N)[C@H](O)[C@@H]3O)[C@@H](O)[C@H]2O)C=CC1
- Aromatic acid (MNXM91133; seedM:cpd11694)
- benzaldehyde (MNXM371; chebi:17169), C7H6O, charge 0, SMILES O=CC1=CC=CC=C1
- NAD(+) (MNXM8; chebi:57540), C21H26N7O14P2, charge -1, SMILES NC(=O)C1=CC=C[N+]([C@@H]2O[C@H](COP(=O)([O-])OP(=O)([O-])OC[C@H]3O[C@@H](N4C=NC5=C4N=CN=C5N)[C@H](O)[C@@H]3O)[C@@H](O)[C@H]2O)=C1
- H2O (WATER; mnx:WATER), H2O, charge 0, SMILES [H]O[H]

The same reaction in each source database:
- ModelSEED rxn06006 (aromatic aldehyde:NAD+ oxidoreductase): H2O + NAD + Aromatic aldehyde = NADH + H+ + Aromatic acid
